Pathway figure: Processing of Glucose as a Metabolic versus Signalling Pathways
Paper: Astrocytes and neurons communicate via a monocarboxylic acid shuttle. Dirk Roosterman, et al. AIMS Neurosci. 2020;7(2):94-106. PMC7321766, F1

Caption: The Processing of Glucose as a Metabolic versus Signalling Pathways. (A) The metabolic pathway is understood as a solely cytosolic process, were hexokinase II (HKII) is set as first enzyme and initiates the gradual degradation of the carbon backbone of glucose to pyruvate (pyr−). The extrapolation of so-called “aerobic glycolysis” to include lactate dehydrogenases (LDHs) and proton-linked monocarboxylate transporters (MCTs) encounters two pitfalls. First, the reactions are illustrated with arrows indicating an equilibrium reaction catalyzed by single enzyme and not as two independent and sterically separated metabolic pathways. Second, following a sequential pathway, i.e., that the product of enzyme A is substrate of enzyme B, results in MCT catalyzed transfer of l-lactate (l-lac−), instead of monocarboxylic acids. (B, C) Glucose metabolism as signalling pathways can be divided in a “sending” pathway and a “receiving” pathway. The transferred signalling molecules are glucose, pyruvic acid (pyrH) and lactic acid (l-lacH). In the “sending” pathway, the MCT4·phosphoglycerate kinase (PGK) complex exports l-lacH and pyrH depending on the glycolysis rate or PGK activity. The “receiving” pathway utilizes the MCT1·carbonic anhydrase II (CAII) complex, which import monocarboxylic acids depending on cellular carbonic acid (H2CO3) flow. The imported l-lacH and pyrH are detected by heart lactate dehydrogenase (LDH-h) and muscle LDH (LDH-m) complexes, respectively. Here, LDH-m acts as a proton acceptor (PA) protein, whereas the LDH-h acts as proton donor (PD) protein and catalyzes the oxidation of l-lac− forming the proton carrier, NADH-H+. The LDH-m complexes are considered part of the glycolytic pathway, detecting the metabolism of glucose. The separation of unidirectionally catalyzed reactions into distinct pathways provides an explanation for why pancreatic β-cells release insulin in response to imported pyrH, similar to glucose .
